SB 222200
Rattus norvegicus, Comparative Toxicogenomics Database, MeSH C109112

Interactions in context:
- SB 222200 affects the reaction [Hydrochloric Acid results in increased expression of FOS mRNA] (PMID 11730984)
